Possible Homo sapiens genes, matched automatically to the figure's text: NOS3, NOS1, F11R, HBA2, NOS2, HBD, HBZ, HBB, HBE1, HBQ1, HBM, HBA1, HBG1, HBG2

Caption: Arginine is synthesized endogenously from citrulline primarily via the intestinal-renal axis. Arginase and nitric oxide synthase (NOS) compete for arginine, their common substrate. In sickle cell disease (SCD), bioavailability of arginine and nitric oxide (NO) are decreased by several mechanisms linked to hemolysis, and similar mechanisms are postulated for thalassemia and other hemolytic disorders. The release of erythrocyte arginase during hemolysis increases plasma arginase levels and shifts arginine metabolism towards ornithine production, decreasing the amount available for NO production. The bioavailability of arginine is further decreased by increased ornithine levels because ornithine and arginine compete for the same transporter system for cellular uptake. Endogenous synthesis of arginine from citrulline may be compromised by renal dysfunction, commonly associated with sickle cell disease. Despite an increase in NOS in SCD, NO bioavailability is low due to low substrate availability, NOS dysfunction, NO scavenging by cell-free hemoglobin released during hemolysis, and through reactions with free radicals such as superoxide. Superoxide is elevated in SCD due to low superoxide dismutase activity, high xanthine oxidase activity and potentially as a result of uncoupled NOS in an environment of low arginine and/or tetrahydrobiopterin concentration or potentially as a result of altered redox potential of NADPH, a critical NOS cofactor. Endothelial dysfunction resulting from NO depletion and increased levels of the downstream products of ornithine metabolism (polyamines and proline) likely contribute to the pathogenesis of lung injury, fibrosis and pulmonary hypertension. (Reproduced from Morris et al. [], with permission from the American Medical Association).
Paper: Nitric Oxide and Arginine Dysregulation: A Novel Pathway to Pulmonary Hypertension in Hemolytic Disorders. Claudia R. Morris, et al. Curr Mol Med. ;8(7):620-632. PMC3230043, F3
Pathway figure: Nitric Oxide and Arginine Dysregulation: A Novel Pathway to Pulmonary Hypertension in Hemolytic Disorders
